Ortholog: fructose 5-dehydrogenase small subunit
KEGG ortholog K23274
Symbol: fdhS
EC: 1.1.5.14

[Functional classification]
* KEGG Orthology (KO) > Not Included in Pathway or Brite > Unclassified: metabolism > Enzymes with EC numbers
* Enzymes > 1. Oxidoreductases > 1.1  Acting on the CH-OH group of donors > 1.1.5  With a quinone or similar compound as acceptor > 1.1.5.14  fructose 5-dehydrogenase

[Cross-references]
* GO: 0047904

[References]
* Kawai S et al. Heterologous overexpression and characterization of a flavoprotein-cytochrome c complex fructose dehydrogenase of Gluconobacter japonicus NBRC3260. Appl Environ Microbiol 79:1654-60 (2013) doi:10.1128/AEM.03152-12
